Possible Homo sapiens genes, matched automatically to the figure's text: PHF20, KDM4A, FBXO22
Possible Mus musculus genes, matched automatically to the figure's text: Phf20, Kdm4a, Fbxo22

Caption: Regulation of p53 activity by FBXO22 during senescence. All known senescence‐inducing stimuli activate p53 through DNA damage responses (DDR). Activated p53 then transcriptionally induces FBXO22. An increase in FBXO22 complexed with SCF and KDM4A targets methylated p53 for ubiquitylation. Acetylation of p53 by CBP/p300 and PHF20 binding to methylated p53 suppresses SCF‐FBXO22‐KDM4A mediated ubiquitylation of p53. Ubiquitylated p53 is degraded through a proteasome pathway. Downregulation of p53 activity at the late phase of senescence triggers the induction of p16 and SASP, the former being essential for durable cessation of cell proliferation and the latter causing acceleration in aging phenotypes through induction of tissue microinflammation
Paper: FBXO22, an epigenetic multiplayer coordinating senescence, hormone signaling, and metastasis. Yoshikazu Johmura, et al. Cancer Sci. 2020 Aug;111(8):2718-2725. PMC7419058, F1
Pathway figure: P53 activity by FBXO22 during senescence
